An enzyme

[Reaction]
  2-(L-cystein-S-yl)-2-(1H-indol-3-yl)acetonitrile + 2 [reduced NADPH---hemoprotein reductase] + 2 O2 = camalexin + hydrogen cyanide + CO2 + 2 [oxidized NADPH---hemoprotein reductase] + 4 H2O (overall reaction)
  (1a) 2-(L-cystein-S-yl)-2-(1H-indol-3-yl)acetonitrile + [reduced NADPH---hemoprotein reductase] + O2 = (R)-dihydrocamalexate + hydrogen cyanide + [oxidized NADPH---hemoprotein reductase] + 2 H2O
  (1b) (R)-dihydrocamalexate + [reduced NADPH---hemoprotein reductase] + O2 = camalexin + CO2 + [oxidized NADPH---hemoprotein reductase] + 2 H2O

[Reactions in KEGG]
  2-(L-Cystein-S-yl)-2-(1H-indol-3-yl)acetonitrile + 2 [Reduced NADPH---hemoprotein reductase] + 2 Oxygen <=> Camalexin + Hydrogen cyanide + CO2 + 2 [Oxidized NADPH---hemoprotein reductase] + 4 H2O (R11813)
  2-(L-Cystein-S-yl)-2-(1H-indol-3-yl)acetonitrile + [Reduced NADPH---hemoprotein reductase] + Oxygen <=> (R)-Dihydrocamalexate + Hydrogen cyanide + [Oxidized NADPH---hemoprotein reductase] + 2 H2O (R11814)
  (R)-Dihydrocamalexate + [Reduced NADPH---hemoprotein reductase] + Oxygen <=> Camalexin + CO2 + [Oxidized NADPH---hemoprotein reductase] + 2 H2O (R11815)

[Substrates]
  2-(L-cystein-S-yl)-2-(1H-indol-3-yl)acetonitrile; [reduced NADPH---hemoprotein reductase]; O2; (R)-dihydrocamalexate

[Products]
  camalexin; hydrogen cyanide; CO2; [oxidized NADPH---hemoprotein reductase]; H2O; (R)-dihydrocamalexate

This enzyme is camalexin synthase.
EC 1.14.19.52
Class: Oxidoreductases > Acting on paired donors, with incorporation or reduction of molecular oxygen > With oxidation of a pair of donors resulting in the reduction of O2 to two molecules of water
Systematic name: 2-(cystein-S-yl)-2-(1H-indol-3-yl)-acetonitrile, [reduced NADPH---hemoprotein reductase]:oxygen oxidoreductase (camalexin-forming)
Also called: CYP71B15 (gene name); bifunctional dihydrocamalexate synthase/camalexin synthase

[Comment]
  This cytochrome P-450 (heme thiolate) enzyme, which has been characterized from the plant Arabidopsis thaliana, catalyses the last two steps in the biosynthesis of camalexin, the main phytoalexin in that plant. The enzyme catalyses two successive oxidation events. During the first oxidation the enzyme introduces a C-N double bond, liberating hydrogen cyanide, and during the second oxidation it catalyses a decarboxylation.

[Orthologs]
  dihydrocamalexate/camalexin synthase (CYP71B15, K20559): Arabidopsis PAD3

[History]
  EC 1.14.19.52 created 2017

[References]
  Schuhegger R et al. CYP71B15 (PAD3) catalyzes the final step in camalexin biosynthesis. Plant Physiol 141:1248-54 (2006) PMID:16766671
  Bottcher C et al. The multifunctional enzyme CYP71B15 (PHYTOALEXIN DEFICIENT3) converts cysteine-indole-3-acetonitrile to camalexin in the indole-3-acetonitrile metabolic network of Arabidopsis thaliana. Plant Cell 21:1830-45 (2009) PMID:19567706
